Category: Noradrenaline
Organism: Homo sapiens
Source: CellChatDB complex, pathway

Members (9):
ADRA1A, ADRA1B, ADRA1D, ADRA2A, ADRA2B, ADRA2C, ADRB1, ADRB2, ADRB3